iS_1188: Murein Recycling
Organism: Shigella flexneri 2a str. 2457T
38 reactions and 29 genes.

- D-Alanyl-D-alanine + H2O => 2 D-Alanine in the cytosol. D-alanine-D-alanine dipeptidase (EC 3.4.13.22), encoded by ddpX.
- H2O + Two disacharide linked murein units, tripeptide crosslinked tetrapeptide (A2pm->D-ala) (middle of chain) => Two linked disacharide tetrapeptide and tripeptide murein units (uncrosslinked, middle of chain) in the periplasm. Murein D,D-endopeptidase (murein3px4p) (periplasm), encoded by dacB [S3440] or mepA [S2539] or pbpG [S2348].
- Two linked disacharide tetrapeptide and tripeptide murein units (uncrosslinked, middle of chain) => N-Acetyl-D-glucosamine(anhydrous)N-Acetylmuramyl-tripeptide + N-Acetyl-D-glucosamine(anhydrous)N-Acetylmuramyl-tetrapeptide in the periplasm. Murein lytic transglycosylase (murein4p3p) (periplasm), encoded by mltE [S1270] or yfhD [S2777] or mltC [S3163] or slt [S4695] or mltA [S3022] or mltB [S2915].
- N-Acetyl-D-glucosamine(anhydrous)N-Acetylmuramyl-tripeptide + H2O => L-alanine-D-glutamate-meso-2,6-diaminoheptanedioate + N-Acetyl-D-glucosamine(anhydrous)N-Acetylmuramic acid in the periplasm. N-Acetyl-D-glucosamine(anhydrous)N-Acetylmuramyl-tripeptide amidase (periplasm), encoded by amiA [S2636] or S3025 or amiB [S4592].
- L-alanine-D-glutamate-meso-2,6-diaminoheptanedioate [periplasm] + ATP [cytosol] + H2O [cytosol] => L-alanine-D-glutamate-meso-2,6-diaminoheptanedioate [cytosol] + ADP [cytosol] + H+ [cytosol] + Phosphate [cytosol]. Tripeptide (LalaDgluMdap) transport via ABC system (periplasm), encoded by S1424 and oppB [S1331] and oppC [S1332] and oppD [S1333] and oppF [S1334].
- L-alanine-D-glutamate-meso-2,6-diaminoheptanedioate + H2O => Meso-2,6-Diaminoheptanedioate + L-alanine-D-glutamate in the cytosol. L-alanyl-gamma-D-glutamyl-meso-diaminopimelate hydrolase, encoded by ycjI [S1415].
- L-alanine-D-glutamate <=> L-alanine-L-glutamate in the cytosol. L-alanyl-gamma-glutamate epimerase (EC 5.1.1.20), encoded by ycjG [S1414].
- L-alanine-L-glutamate + H2O => L-Alanine + L-Glutamate in the cytosol. L-alanyl-gamma-L-glutamate peptidase (EC 3.4.13.18), encoded by pepD [S0306].
- L-alanine-D-glutamate-meso-2,6-diaminoheptanedioate + ATP + UDP-N-acetylmuramate => ADP + H+ + Phosphate + UDP-N-acetylmuramoyl-L-alanyl-D-gamma-glutamyl-meso-2,6-diaminopimelate in the cytosol. UDP-N-acetylmuramate:L-alanyl-gamma-D-glutamyl-meso-diaminopimelate ligase, encoded by yjfG [S4519].
- N-Acetyl-D-glucosamine(anhydrous)N-Acetylmuramic acid [periplasm] + H+ [periplasm] => N-Acetyl-D-glucosamine(anhydrous)N-Acetylmuramic acid [cytosol] + H+ [cytosol]. GlcNAc-anhMurNAc transport in via proton symport (periplasm), encoded by ampG [S0384].
- N-Acetyl-D-glucosamine(anhydrous)N-Acetylmuramic acid + H2O => N-Acetyl-D-glucosamine + 1,6-anhydrous-N-Acetylmuramate in the cytosol. N-Acetyl-D-glucosamine(anhydrous)N-Acetylmuramyl beta -1,4-N-acetylglucosaminidase, encoded by ycfO [S1191].
- N-Acetyl-D-glucosamine + ATP => N-Acetyl-D-glucosamine 6-phosphate + ADP + H+ in the cytosol. N-acetylglucosamine kinase (EC 2.7.1.59), encoded by ycfX [S1203].
- 1,6-anhydrous-N-Acetylmuramate + ATP + H2O => N-acetylmuramate 6-phosphate + ADP + H+ in the cytosol. 1,6-anhydrous-N-Acetylmuramate kinase, encoded by S1799.
- N-Acetyl-D-glucosamine(anhydrous)N-Acetylmuramyl-tripeptide [periplasm] + H+ [periplasm] => N-Acetyl-D-glucosamine(anhydrous)N-Acetylmuramyl-tripeptide [cytosol] + H+ [cytosol]. GlcNAc-anhMurNAc tripeptide transport in via proton symport (periplasm), encoded by ampG [S0384].
- N-Acetyl-D-glucosamine(anhydrous)N-Acetylmuramyl-tripeptide + H2O => L-alanine-D-glutamate-meso-2,6-diaminoheptanedioate + N-Acetyl-D-glucosamine(anhydrous)N-Acetylmuramic acid in the cytosol. N-Acetyl-D-glucosamine(anhydrous)N-Acetylmuramyl-tripeptide amidase, encoded by ampD [S0109].
- N-Acetyl-D-glucosamine(anhydrous)N-Acetylmuramyl-tripeptide + H2O => N-Acetyl-D-glucosamine + 1,6-anhydrous-N-Acetylmuramyl-tripeptide in the cytosol. N-Acetyl-D-glucosamine(anhydrous)N-Acetylmuramyl-tripeptide beta -1,4-N-acetylglucosaminidase, encoded by ycfO [S1191].
- 1,6-anhydrous-N-Acetylmuramyl-tripeptide + H2O => L-alanine-D-glutamate-meso-2,6-diaminoheptanedioate + 1,6-anhydrous-N-Acetylmuramate in the cytosol. Anhydrous-N-Acetylmuramyl-tripeptide amidase, encoded by ampD [S0109].
- N-Acetyl-D-glucosamine(anhydrous)N-Acetylmuramyl-tetrapeptide + H2O => L-alanine-D-glutamate-meso-2,6-diaminoheptanedioate-D-alanine + N-Acetyl-D-glucosamine(anhydrous)N-Acetylmuramic acid in the periplasm. N-Acetyl-D-glucosamine(anhydrous)N-Acetylmuramyl-tetrapeptide amidase (periplasm), encoded by amiA [S2636] or S3025 or amiB [S4592].
- L-alanine-D-glutamate-meso-2,6-diaminoheptanedioate-D-alanine + H2O => L-alanine-D-glutamate-meso-2,6-diaminoheptanedioate + D-Alanine in the periplasm. Tetrapeptide L,D-carboxypeptidase (periplasm), no gene assigned.
- L-alanine-D-glutamate-meso-2,6-diaminoheptanedioate-D-alanine [periplasm] + ATP [cytosol] + H2O [cytosol] => L-alanine-D-glutamate-meso-2,6-diaminoheptanedioate-D-alanine [cytosol] + ADP [cytosol] + H+ [cytosol] + Phosphate [cytosol]. Tetrapeptide (LalaDgluMdapDala) transport via ABC system (periplasm), encoded by oppA [S1330] and oppB [S1331] and oppC [S1332] and oppD [S1333] and oppF [S1334].
- L-alanine-D-glutamate-meso-2,6-diaminoheptanedioate-D-alanine + H2O => L-alanine-D-glutamate-meso-2,6-diaminoheptanedioate + D-Alanine in the cytosol. Tetrapeptide L,D-carboxypeptidase, encoded by S1271.
- L-alanine-D-glutamate-meso-2,6-diaminoheptanedioate-D-alanine + ATP + UDP-N-acetylmuramate => ADP + H+ + Phosphate + UDP-N-acetylmuramoyl-L-alanyl-D-gamma-glutamyl-meso-2,6-diaminopimelate-D-alanine in the cytosol. UDP-N-acetylmuramate:L-alanyl-gamma-D-glutamyl-meso-diaminopimelate-D-alanine ligase, encoded by yjfG [S4519].
- H2O + UDP-N-acetylmuramoyl-L-alanyl-D-gamma-glutamyl-meso-2,6-diaminopimelate-D-alanine => D-Alanine + UDP-N-acetylmuramoyl-L-alanyl-D-gamma-glutamyl-meso-2,6-diaminopimelate in the cytosol. UDP-N-acetylmuramoyl-L-alanyl-D-gamma-glutamyl-meso-2,6-diaminopimelate-D-alanine L,D-carboxypeptidase, encoded by S1271.
- N-Acetyl-D-glucosamine(anhydrous)N-Acetylmuramyl-tetrapeptide + H2O => D-Alanine + N-Acetyl-D-glucosamine(anhydrous)N-Acetylmuramyl-tripeptide in the periplasm. N-Acetyl-D-glucosamine(anhydrous)N-Acetylmuramyl-tetrapeptide L,D-carboxypeptidase (periplasmic), no gene assigned.
- N-Acetyl-D-glucosamine(anhydrous)N-Acetylmuramyl-tetrapeptide [periplasm] + H+ [periplasm] => N-Acetyl-D-glucosamine(anhydrous)N-Acetylmuramyl-tetrapeptide [cytosol] + H+ [cytosol]. GlcNAc-anhMurNAc tetrapeptide transport in via proton symport (periplasm), encoded by ampG [S0384].
- N-Acetyl-D-glucosamine(anhydrous)N-Acetylmuramyl-tetrapeptide + H2O => L-alanine-D-glutamate-meso-2,6-diaminoheptanedioate-D-alanine + N-Acetyl-D-glucosamine(anhydrous)N-Acetylmuramic acid in the cytosol. N-Acetyl-D-glucosamine(anhydrous)N-Acetylmuramyl-tetrapeptide amidase, encoded by ampD [S0109].
- N-Acetyl-D-glucosamine(anhydrous)N-Acetylmuramyl-tetrapeptide + H2O => D-Alanine + N-Acetyl-D-glucosamine(anhydrous)N-Acetylmuramyl-tripeptide in the cytosol. N-Acetyl-D-glucosamine(anhydrous)N-Acetylmuramyl-tetrapeptide L,D-carboxypeptidase, encoded by S1271.
- N-Acetyl-D-glucosamine(anhydrous)N-Acetylmuramyl-tetrapeptide + H2O => N-Acetyl-D-glucosamine + 1,6-anhydrous-N-Acetylmuramyl-tetrapeptide in the cytosol. N-Acetyl-D-glucosamine(anhydrous)N-Acetylmuramyl-tetrapeptide beta -1,4-N-acetylglucosaminidase, encoded by ycfO [S1191].
- 1,6-anhydrous-N-Acetylmuramyl-tetrapeptide + H2O => L-alanine-D-glutamate-meso-2,6-diaminoheptanedioate-D-alanine + 1,6-anhydrous-N-Acetylmuramate in the cytosol. Anhydrous-N-Acetylmuramyl-tetrapeptide amidase, encoded by ampD [S0109].
- 1,6-anhydrous-N-Acetylmuramyl-tetrapeptide + H2O => D-Alanine + 1,6-anhydrous-N-Acetylmuramyl-tripeptide in the cytosol. Anhydrous-N-Acetylmuramyl-tetrapeptide L,D-carboxypeptidase, encoded by S1271.
- H2O + Two disacharide linked murein units, pentapeptide crosslinked tetrapeptide (A2pm->D-ala) (middle of chain) => Two linked disacharide pentapeptide and tetrapeptide murein units (uncrosslinked, middle of chain) in the periplasm. Murein D,D-endopeptidase (murein5px4p) (periplasm), encoded by dacB [S3440] or mepA [S2539] or pbpG [S2348].
- H2O + Three disacharide linked murein units (tetrapeptide crosslinked tetrapeptide (A2pm->D-ala) & tetrapeptide corsslinked tetrapeptide (A2pm->D-ala)) (middle of chain) => Three disacharide linked murein units (tetrapeptide crosslinked tetrapeptide (A2pm->D-ala), one uncrosslinked tetrapaptide) (middle of chain) in the periplasm. Murein D,D-endopeptidase (murein4px4px4p) (periplasm), encoded by dacB [S3440] or mepA [S2539] or pbpG [S2348].
- Three disacharide linked murein units (tetrapeptide crosslinked tetrapeptide (A2pm->D-ala), one uncrosslinked tetrapaptide) (middle of chain) => N-Acetyl-D-glucosamine(anhydrous)N-Acetylmuramyl-tetrapeptide + Two disacharide linked murein units, tetrapeptide corsslinked tetrapeptide (A2pm->D-ala) (middle of chain) in the periplasm. Murein lytic transglycosylase (murein4px4p4p) (periplasm), encoded by mltB [S2915] or mltE [S1270] or mltC [S3163] or yfhD [S2777] or slt [S4695] or mltA [S3022].
- H2O + Two disacharide linked murein units, tetrapeptide corsslinked tetrapeptide (A2pm->D-ala) (middle of chain) => Two linked disacharide tetrapeptide murein units (uncrosslinked, middle of chain) in the periplasm. Murein D,D-endopeptidase (murein4px4p) (periplasm), encoded by dacB [S3440] or mepA [S2539] or pbpG [S2348].
- Two linked disacharide tetrapeptide murein units (uncrosslinked, middle of chain) => 2 N-Acetyl-D-glucosamine(anhydrous)N-Acetylmuramyl-tetrapeptide in the periplasm. Murein lytic transglycosylase (murein4p4p) (periplasm), encoded by yfhD [S2777] or mltC [S3163] or slt [S4695] or mltA [S3022] or mltB [S2915] or mltE [S1270].
- H2O + Two disacharide linked murein units, tripeptide crosslinked tripeptide (A2pm->A2pm) (middle of chain) => Two linked disacharide tripeptide murein units (uncrosslinked, middle of chain) in the periplasm. Murein L,D-endopeptidase (murein3px3p) (periplasm), no gene assigned.
- Two linked disacharide tripeptide murein units (uncrosslinked, middle of chain) => 2 N-Acetyl-D-glucosamine(anhydrous)N-Acetylmuramyl-tripeptide in the periplasm. Murein lytic transglycosylase (murein3p3p) (periplasm), encoded by mltE [S1270] or mltC [S3163] or yfhD [S2777] or slt [S4695] or mltA [S3022] or mltB [S2915].
- H2O + Two disacharide linked murein units, pentapeptide corsslinked tripeptide (A2pm->A2pm) (middle of chain) => Two linked disacharide pentapeptide and tripeptide murein units (uncrosslinked, middle of chain) in the periplasm. Murein L,D-endopeptidase (murein5px3p) (periplasm), no gene assigned.